L-Tyrosyl-[pcp] + Oxygen <=> beta-Hydroxy-L-tyrosyl-[pcp] + H2O
KEGG reaction R06752

Equation:
L-Tyrosyl-[pcp] + Oxygen <=> beta-Hydroxy-L-tyrosyl-[pcp] + H2O

Compounds:
- H2O (C00001, H2O)
- Oxygen (C00007, O2)
- L-Tyrosyl-[pcp] (C12461, C9H10NO2SR)
- beta-Hydroxy-L-tyrosyl-[pcp] (C12462, C9H10NO3SR)

Substrate-product pairs:
- L-Tyrosyl-[pcp] / beta-Hydroxy-L-tyrosyl-[pcp] (RC01680)

Pathways:
- Novobiocin biosynthesis (map00401)
- Metabolic pathways (map01100)
- Biosynthesis of secondary metabolites (map01110)

Orthologs:
- novobiocin biosynthesis protein NovI (novI, CYP163A, K12702)

Comment:
- monooxygenase, NovI CloI CouI
